# C-C chemokine receptor type 7
KEGG ortholog K04182
Symbol: CCR7, CD197

[Pathways]
Cytokine-cytokine receptor interaction (map04060)
Viral protein interaction with cytokine and cytokine receptor (map04061)
Chemokine signaling pathway (map04062)

[Functional classification]
KEGG Orthology (KO) > Brite Hierarchies > Protein families: signaling and cellular processes > G protein-coupled receptors
KEGG Orthology (KO) > Brite Hierarchies > Protein families: signaling and cellular processes > Cytokine receptors
KEGG Orthology (KO) > Brite Hierarchies > Protein families: signaling and cellular processes > CD molecules
G protein-coupled receptors > Rhodopsin family > Chemokine > CC Chemokine
Cytokine receptors > Chemokine receptors > CC Chemokine
CD molecules > Proteins

[Genes in model organisms]
Homo sapiens (human): CCR7
Mus musculus (house mouse): Ccr7
Rattus norvegicus (rat): Ccr7
Danio rerio (zebrafish): ccr7

[Cross-references]
GO: 0016493

[References]
Birkenbach M et al. Epstein-Barr virus-induced genes: first lymphocyte-specific G protein-coupled peptide receptors. J Virol 67:2209-20 (1993) PMID:8383238
